Type: phenotype
Organism: Homo sapiens

Curated causal relations that act on it:
- ALPL (Alkaline phosphatase, tissue-nonspecific isozyme) up-regulates [this phenotype] (indirect).
  Evidence (PMID 19049325; Homo sapiens): PC-1 and Tnap work together to produce normally mineralized bone matrix through the generation and hydrolysis of pyrophosphate.
- ENPP1 (Ectonucleotide pyrophosphatase/phosphodiesterase family member 1) up-regulates [this phenotype] (indirect).
  Evidence (PMID 19049325; Homo sapiens): PC-1 and Tnap work together to produce normally mineralized bone matrix through the generation and hydrolysis of pyrophosphate.

Regulated entity: Bone_mineralization
Identifier: SIGNOR-PH69